Davalintide acetate (USAN)
KEGG drug D09601

Properties:
* Formula: C152H248N50O49S2. (C2H4O2)x
* Type: Peptide
* Sequence: Lys Cys Asn Thr Ala Thr Cys Val Leu Gly Arg Leu Ser Gln Glu Leu His Arg Leu Gln Thr Tyr Pro Arg Thr Asn Thr Gly Ser Asn Thr Tyr-NH2 (Disulfide bridge: 2-7)

Efficacy:
* Antidiabetic, Antiobesity, Calcitonin receptor agonist

Targets:
* CALCR
* CALCRL

Pathways of the targets:
* Neuroactive ligand-receptor interaction (hsa04080)

Classification:
* Target-based classification of drugs > G Protein-coupled receptors > Secretin receptor family > Calcitonin > CALCR
* Target-based classification of drugs > G Protein-coupled receptors > Secretin receptor family > Calcitonin > CALCRL

Comment:
* Davalintide is a Amylin mimetic peptide.
* Treatment for obesity and/or obesity-related metabolic disorders, including diabetes mellitus
* Chemical structure group: DG01352

Cross-references:
* CAS: 879197-42-9
* PubChem: 124490341
